TAK1 inhibitor NG25
Homo sapiens, Comparative Toxicogenomics Database, MeSH C000706872

TAK1 inhibitor NG25 results in decreased activity of protein:
- MAP3K7 (PMID 28820959)
